7,8-dihydroneopterin triphosphate biosynthesis in Phycomyces blakesleeanus

Class: Cofactor biosynthesis

Sub-pathway: 7,8-dihydroneopterin triphosphate from GTP
Step 1 of 1: GTP cyclohydrolase 1, UniProt P51600, EC 3.5.4.16
  GTP + H2O = 7,8-dihydroneopterin 3'-triphosphate + formate + H(+) [RHEA:17473]
  Regulation: GTP shows a positive allosteric effect, and tetrahydrobiopterin inhibits the enzyme activity.
